# AT4G15160, bifunctional inhibitor/lipid-transfer protein/seed storage 2S albumin-like protein (Arabidopsis thaliana)

Lipid-related gene in the LIPID MAPS Proteome Database (LMP009939). Gene ID 827182. UniProt F4JJE4, F4JJE3.

Synonyms: DL3625W; FCAALL.211
Domains: Bifunctional inhibitor/plant lipid transfer protein/seed storage helical domain; Hydrophobic seed protein